Pregnenolone (cpd01342) in ModelSEED biochemistry

formula C21H32O2, charge 0, mass 316.0; SMILES CC(=O)[C@H]1CC[C@H]2[C@@H]3CC=C4C[C@@H](O)CC[C@]4(C)[C@H]3CC[C@]12C; InChIKey ORNBQBCIOKFOEO-QGVNFLHTSA-N

Synonyms: (3BETA)-3-HYDROXYPREGN-5-EN-20-ONE; 1-[(3-hydroxy-10,13-dimethyl-2,3,4,7,8,9,10,11,12,13,14,15,16, 17-tetradecahydro-1H-cyclopenta[a]phenanthren-17-yl)]ethanone; 3-beta-hydroxypregn-5-en-20-one; 3beta-Hydroxypregn-5-en-20-one; 3beta-hydroxypregn-5-en-20-one; 5-Pregnen-3beta-ol-20-one; 5-pregnen-3-beta-ol-20-one

KEGG C01953; MetaCyc PREGNENOLONE; ChEBI 16581; BiGG prgnlone

Formed in:
- O2 + Cholesterol + Reduced adrenodoxin <=> H2O + Pregnenolone + Isohexanal + Oxidized adrenodoxin (rxn06228, EC 1.14.15.6)
- O2 + 20alpha,22beta-Dihydroxycholesterol <=> Pregnenolone + Isohexanal (rxn06536, EC 1.14.15.6)
- 3 O2 + 6 H+ + Cholesterol + 6 Reduced adrenodoxin <=> 4 H2O + Pregnenolone + Isohexanal + 6 Oxidized adrenodoxin (rxn11563, EC 1.14.15.6)
- O2 + 2 H+ + 20alpha,22beta-Dihydroxycholesterol + 2 Reduced adrenodoxin <=> 2 H2O + Pregnenolone + Isohexanal + 2 Oxidized adrenodoxin (rxn11583, EC 1.14.15.6)
- H2O + Pregnenolone sulfate => Sulfate + H+ + Pregnenolone (rxn14238, EC 3.1.6.2)
- O2 + Cholesterol + Reduced-adrenal-ferredoxins <=> H2O + Pregnenolone + Isohexanal + Oxidized-adrenal-ferredoxins (rxn17115, EC 1.14.15.6)
- NADPH + O2 + H+ + 20alpha,22beta-Dihydroxycholesterol => 2 H2O + NADP + Pregnenolone + Isohexanal (rxn26970, EC 1.14.15.6)
- O2 + 2 H+ + 20alpha,22beta-Dihydroxycholesterol + 2 Reduced-adrenal-ferredoxins <=> 2 H2O + Pregnenolone + Isohexanal + 2 Oxidized-adrenal-ferredoxins (rxn42244)
- 3 O2 + 6 H+ + Cholesterol + 6 Reduced-adrenal-ferredoxins <=> 4 H2O + Pregnenolone + Isohexanal + 6 Oxidized-adrenal-ferredoxins (rxn46439, EC 1.14.15.6)
- Pregnenolone [inside] <=> Pregnenolone [outside] (rxn59251)
Consumed in:
- NAD + Pregnenolone <=> NADH + H+ + Progesterone (rxn01586, EC 1.1.1.145, 5.3.3.1)
- NADP + Pregnenolone <=> NADPH + H+ + Progesterone (rxn01587, EC 1.1.1.145, 5.3.3.1)
- O2 + Pregnenolone + AH2 <=> H2O + 17alpha-Hydroxypregnenolone + A (rxn06482, EC 1.14.99.9)
- O2 + Pregnenolone + AH2 <=> H2O + 21-Hydroxypregnenolone + A (rxn06483, EC 1.14.99.10)
- NADPH + O2 + H+ + Pregnenolone => H2O + NADP + 7alpha-Hydroxypregnenolone (rxn14164, EC 1.14.13.100)
- 3-phosphoadenylylsulfate + Pregnenolone <=> Adenosine 3-5-bisphosphate + H+ + Pregnenolone sulfate (rxn14214, EC 2.8.2.14, 2.8.2.2)
- NADPH + O2 + H+ + Pregnenolone => H2O + NADP + 17alpha-Hydroxypregnenolone (rxn26971, EC 1.14.99.9)
- NAD + Pregnenolone <=> NADH + H+ + pregn-5-ene-3,20-dione (rxn26982, EC 1.1.1.145)
- O2 + Pregnenolone + Reduced flavin <=> H2O + H+ + 17alpha-Hydroxypregnenolone + Flavin (rxn41065, EC 1.14.14.19)
- O2 + Pregnenolone + reduced [NADPH--hemoprotein reductase] <=> H2O + H+ + 7alpha-Hydroxypregnenolone + oxidized [NADPH--hemoprotein reductase] (rxn52230)
- O2 + Pregnenolone + reduced [NADPH--hemoprotein reductase] <=> H2O + H+ + 17alpha-Hydroxypregnenolone + oxidized [NADPH--hemoprotein reductase] (rxn52917)
- UDP-glucose + Pregnenolone <=> UDP + H+ + pregnenolone 3-beta-D-glucoside (rxn55134)